a 2-acylglycerol + an acyl-CoA = a 1,2-diacyl-sn-glycerol + CoA
Rhea reaction RHEA:32947

Left side:
- a 2-acylglycerol [2-monoglyceride]: CHEBI:17389; formula C4H7O4R, charge 0; SMILES [1*]C(=O)OC(CO)CO
- an acyl-CoA [acyl-CoA(4−)]: CHEBI:58342; formula C22H31N7O17P3SR, charge -4; SMILES [1*]C(=O)SCCNC(=O)CCNC(=O)[C@H](O)C(C)(C)COP(=O)([O-])OP(=O)([O-])OC[C@H]1O[C@@H](n2cnc3c(N)ncnc32)[C@H](O)[C@@H]1OP(=O)([O-])[O-]
Right side:
- a 1,2-diacyl-sn-glycerol [1,2-diacyl-sn-glycerol]: CHEBI:17815; formula C5H6O5R2, charge 0; SMILES [1*]C(=O)OC[C@H](CO)OC([2*])=O
- CoA [coenzyme A(4−)]: CHEBI:57287; formula C21H32N7O16P3S, charge -4; SMILES CC(C)(COP(=O)([O-])OP(=O)([O-])OC[C@H]1O[C@@H](n2cnc3c(N)ncnc32)[C@H](O)[C@@H]1OP(=O)([O-])[O-])[C@@H](O)C(=O)NCCC(=O)NCCS
Reaction SMILES (left to right): [1*]C(=O)OC(CO)CO.[1*]C(=O)SCCNC(=O)CCNC(=O)[C@H](O)C(C)(C)COP(=O)([O-])OP(=O)([O-])OC[C@H]1O[C@@H](N2C=NC3=C2N=CN=C3N)[C@H](O)[C@@H]1OP(=O)([O-])[O-]>>[1*]C(=O)OC[C@H](CO)OC([2*])=O.CC(C)(COP(=O)([O-])OP(=O)([O-])OC[C@H]1O[C@@H](N2C=NC3=C2N=CN=C3N)[C@H](O)[C@@H]1OP(=O)([O-])[O-])[C@@H](O)C(=O)NCCC(=O)NCCS
Status: approved, chemically balanced.
Gene Ontology function: GO:0003846 2-acylglycerol O-acyltransferase activity
Cross-references: Reactome R-HSA-6800334.2; MetaCyc 2-ACYLGLYCEROL-O-ACYLTRANSFERASE-RXN; KEGG R01368
Specific form of: a 2-acylglycerol + an acyl-CoA = a 1,2-diacylglycerol + CoA (RHEA:16741)
General form of 10 reaction(s):
- 2-(9Z-octadecenoyl)-glycerol + (9Z)-octadecenoyl-CoA = 1,2-di-(9Z-octadecenoyl)-sn-glycerol + CoA (RHEA:37911)
- 2-(9Z-octadecenoyl)-glycerol + butanoyl-CoA = 1-butanoyl-2-(9Z)-octadecenoyl-sn-glycerol + CoA (RHEA:38051)
- 2-(9Z-octadecenoyl)-glycerol + octanoyl-CoA = 1-octanoyl-2-(9Z)-octadecenoyl-sn-glycerol + CoA (RHEA:38059)
- 2-(9Z-octadecenoyl)-glycerol + dodecanoyl-CoA = 1-dodecanoyl-2-(9Z)-octadecenoyl-sn-glycerol + CoA (RHEA:38063)
- 2-(9Z-octadecenoyl)-glycerol + tetradecanoyl-CoA = 1-tetradecanoyl-2-(9Z)-octadecenoyl-sn-glycerol + CoA (RHEA:38067)
- 2-(9Z-octadecenoyl)-glycerol + hexadecanoyl-CoA = 1-hexadecanoyl-2-(9Z-octadecenoyl)-sn-glycerol + CoA (RHEA:38071)
- 2-(9Z-octadecenoyl)-glycerol + octadecanoyl-CoA = 1-octadecanoyl-2-(9Z-octadecenoyl)-sn-glycerol + CoA (RHEA:38075)
- eicosanoyl-CoA + 2-(9Z-octadecenoyl)-glycerol = 1-eicosanoyl-2-(9Z)-octadecenoyl-sn-glycerol + CoA (RHEA:38079)
- 2-(9Z-octadecenoyl)-glycerol + (9Z,12Z)-octadecadienoyl-CoA = 1-(9Z,12Z)-octadecadienoyl-2-(9Z)-octadecenoyl-sn-glycerol + CoA (RHEA:38083)
- 2-(9Z-octadecenoyl)-glycerol + (5Z,8Z,11Z,14Z)-eicosatetraenoyl-CoA = 1-(5Z,8Z,11Z,14Z)-eicosatetraenoyl-2-(9Z)-octadecenoyl-sn-glycerol + CoA (RHEA:38087)

Enzymes curated in Swiss-Prot (14 proteins, 7 organisms):
- Homo sapiens (Human): MOGAT2, 2-acylglycerol O-acyltransferase 2 (Q3SYC2; physiological direction left-to-right; curator inference; PMID:12621063, PMID:27184406); AWAT2, Acyl-CoA wax alcohol acyltransferase 2 (Q6E213; physiological direction left-to-right; experimental; PMID:16106050); MOGAT1, 2-acylglycerol O-acyltransferase 1 (Q96PD6; physiological direction left-to-right; by similarity)
- Schizosaccharomyces pombe (strain 972 / ATCC 24843) (Fission yeast): dga1, Diacylglycerol O-acyltransferase 1 (O74850; experimental; PMID:12963726)
- Bos taurus (Bovine): MOGAT1, 2-acylglycerol O-acyltransferase 1 (Q70VZ7; physiological direction left-to-right; by similarity)
- Eremothecium gossypii (strain ATCC 10895 / CBS 109.51 / FGSC 9923 / NRRL Y-1056) (Yeast) (Ashbya gossypii): DGA1, Diacylglycerol O-acyltransferase 1 (Q75BY0; by similarity)
- Mus musculus (Mouse): Awat2, Acyl-CoA wax alcohol acyltransferase 2 (Q6E1M8; physiological direction left-to-right; by similarity); Mogat2, 2-acylglycerol O-acyltransferase 2 (Q80W94; physiological direction left-to-right; curator inference; PMID:12621063, PMID:12730219); Mogat1, 2-acylglycerol O-acyltransferase 1 (Q91ZV4; physiological direction left-to-right; curator inference; PMID:12077311, PMID:12621063)
- Xenopus laevis (African clawed frog): mogat2-a, 2-acylglycerol O-acyltransferase 2-A (Q2KHS5; physiological direction left-to-right; by similarity); mogat1, 2-acylglycerol O-acyltransferase 1 (Q3KPP4; physiological direction left-to-right; by similarity); mogat2-b, 2-acylglycerol O-acyltransferase 2-B (Q5M7F4; physiological direction left-to-right; by similarity)
- Xenopus tropicalis (Western clawed frog) (Silurana tropicalis): mogat1, 2-acylglycerol O-acyltransferase 1 (Q28C88; physiological direction left-to-right; by similarity); mogat2, 2-acylglycerol O-acyltransferase 2 (Q5M8H5; physiological direction left-to-right; by similarity)

Literature: PMID:20554061, PMID:12077311, PMID:12618427
